MNXR171003: reaction in the MetaNetX namespace

Reaction: 5-phosphooxy-L-glutamyl-tRNA(Gln) (MNXM1091025) + ADP (MNXM40333) = L-glutamyl-tRNA(Gln) (MNXM1091284) + ATP (MNXM3)
Not balanced or not checked.
Compounds:
- 5-phosphooxy-L-glutamyl-tRNA(Gln) (MNXM1091025; rheaG:15032)
- ADP (MNXM40333; chebi:456216), C10H12N5O10P2, charge -3, SMILES NC1=NC=NC2=C1N=CN2[C@@H]1O[C@H](COP(=O)([O-])OP(=O)([O-])[O-])[C@@H](O)[C@H]1O
- L-glutamyl-tRNA(Gln) (MNXM1091284; rheaG:9684)
- ATP (MNXM3; chebi:30616), C10H12N5O13P3, charge -4, SMILES NC1=NC=NC2=C1N=CN2[C@@H]1O[C@H](COP(=O)([O-])OP(=O)([O-])OP(=O)([O-])[O-])[C@@H](O)[C@H]1O

The same reaction in each source database:
- Rhea 57908: L-glutamyl-tRNA(Gln) + ATP = 5-phospho-L-glutamyl-tRNA(Gln) + ADP
